Left side:
- an N-acetyl-alpha-neuraminyl-(2->3)-beta-D-galactosyl-(1->4)-N-acetyl-beta-D-glucosaminyl derivative [α-N-acetylneuraminyl-(2→3)-β-D-galactosyl-(1→4)-N-acetyl-β-D-glucosaminide(1−)]: CHEBI:136545; formula C25H40N2O19R, charge -1; SMILES *O[C@@H]1O[C@H](CO)[C@@H](O[C@@H]2O[C@H](CO)[C@H](O)[C@H](O[C@]3(C(=O)[O-])C[C@H](O)[C@@H](NC(C)=O)[C@H]([C@H](O)[C@H](O)CO)O3)[C@H]2O)[C@H](O)[C@H]1NC(C)=O
- GDP-beta-L-fucose [GDP-β-L-fucose(2−)]: CHEBI:57273; formula C16H23N5O15P2, charge -2; SMILES C[C@@H]1O[C@H](OP(=O)([O-])OP(=O)([O-])OC[C@H]2O[C@@H](n3cnc4c(=O)[nH]c(N)nc43)[C@H](O)[C@@H]2O)[C@@H](O)[C@H](O)[C@@H]1O
Right side:
- an alpha-Neu5Ac-(2->3)-beta-D-Gal-(1->4)-[alpha-L-Fuc-(1->3)]-beta-D-GlcNAc derivative [α-N-acetylneuraminosyl-(2→3)-β-D-galactosyl-(1→4)-[α-L-fucosyl-(1→3)]-N-acetyl-β-D-glucosaminide(1−)]: CHEBI:139509; formula C31H50N2O23R, charge -1; SMILES *O[C@@H]1O[C@H](CO)[C@@H](O[C@@H]2O[C@H](CO)[C@H](O)[C@H](O[C@]3(C(=O)[O-])C[C@H](O)[C@@H](NC(C)=O)[C@H]([C@H](O)[C@H](O)CO)O3)[C@H]2O)[C@H](O[C@@H]2O[C@@H](C)[C@@H](O)[C@@H](O)[C@@H]2O)[C@H]1NC(C)=O
- GDP [GDP(3−)]: CHEBI:58189; formula C10H12N5O11P2, charge -3; SMILES Nc1nc2c(ncn2[C@@H]2O[C@H](COP(=O)([O-])OP(=O)([O-])[O-])[C@@H](O)[C@H]2O)c(=O)[nH]1
- H(+) [hydron]: CHEBI:15378; formula H, charge 1; SMILES [H+]
Reaction SMILES (left to right): *O[C@@H]1O[C@H](CO)[C@@H](O[C@@H]2O[C@H](CO)[C@H](O)[C@H](O[C@]3(C(=O)[O-])C[C@H](O)[C@@H](NC(C)=O)[C@]([H])([C@H](O)[C@H](O)CO)O3)[C@H]2O)[C@H](O)[C@H]1NC(C)=O.C[C@@H]1O[C@H](OP(=O)([O-])OP(=O)([O-])OC[C@H]2O[C@@H](N3/C=N\C4=C3N=C(N)NC4=O)[C@H](O)[C@@H]2O)[C@@H](O)[C@H](O)[C@@H]1O>>*O[C@@H]1O[C@H](CO)[C@@H](O[C@@H]2O[C@H](CO)[C@H](O)[C@H](O[C@]3(C(=O)[O-])C[C@H](O)[C@@H](NC(C)=O)[C@]([H])([C@H](O)[C@H](O)CO)O3)[C@H]2O)[C@H](O[C@@H]2O[C@@H](C)[C@@H](O)[C@@H](O)[C@@H]2O)[C@H]1NC(C)=O.NC1=NC2=C(N=CN2[C@@H]2O[C@H](COP(=O)([O-])OP(=O)([O-])[O-])[C@@H](O)[C@H]2O)C(=O)N1.[H+]
Status: approved, chemically balanced.

Enzymes curated in Swiss-Prot (29 proteins, 10 organisms):
- Bos taurus (Bovine): FUT7, Alpha-(1,3)-fucosyltransferase 7 (G3MZR2; physiological direction left-to-right; experimental; PMID:22909383); FUT3, 3-galactosyl-N-acetylglucosaminide 4-alpha-L-fucosyltransferase FUT3 (Q11126; physiological direction left-to-right; by similarity); FUT9, 4-galactosyl-N-acetylglucosaminide 3-alpha-L-fucosyltransferase 9 (Q8HZR2; physiological direction left-to-right; by similarity); FUT4, Alpha-(1,3)-fucosyltransferase 4 (Q8HZR3; physiological direction left-to-right; by similarity)
- Homo sapiens (Human): FUT3, 3-galactosyl-N-acetylglucosaminide 4-alpha-L-fucosyltransferase FUT3 (P21217; physiological direction left-to-right; experimental; PMID:29593094); FUT4, Alpha-(1,3)-fucosyltransferase 4 (P22083; physiological direction left-to-right; experimental; PMID:29593094); FUT6, 4-galactosyl-N-acetylglucosaminide 3-alpha-L-fucosyltransferase FUT6 (P51993; physiological direction left-to-right; experimental; PMID:29593094); FUT5, 4-galactosyl-N-acetylglucosaminide 3-alpha-L-fucosyltransferase FUT5 (Q11128; physiological direction left-to-right; experimental; PMID:29593094); FUT7, Alpha-(1,3)-fucosyltransferase 7 (Q11130; physiological direction left-to-right; experimental; PMID:11404359, PMID:15632313, PMID:15926890, PMID:29593094, PMID:8207002, PMID:8666674, PMID:8752218, PMID:9299472, PMID:9461592, PMID:9499379); FUT9, 4-galactosyl-N-acetylglucosaminide 3-alpha-L-fucosyltransferase 9 (Q9Y231; physiological direction left-to-right; experimental; PMID:37202521)
- Mus musculus (Mouse): Fut9, 4-galactosyl-N-acetylglucosaminide 3-alpha-L-fucosyltransferase 9 (O88819; physiological direction left-to-right; by similarity); Fut4, Alpha-(1,3)-fucosyltransferase 4 (Q11127; physiological direction left-to-right; experimental; PMID:11485743); Fut7, Alpha-(1,3)-fucosyltransferase 7 (Q11131; physiological direction left-to-right; experimental; PMID:11485743, PMID:8626519, PMID:8752218)
- Rattus norvegicus (Rat): Fut4, Alpha-(1,3)-fucosyltransferase 4 (Q62994; physiological direction left-to-right; by similarity); Fut7, Alpha-(1,3)-fucosyltransferase 7 (Q712G6; physiological direction left-to-right; experimental; PMID:16218937); Fut9, 4-galactosyl-N-acetylglucosaminide 3-alpha-L-fucosyltransferase 9 (Q99JB3; physiological direction left-to-right; by similarity)
- Canis lupus familiaris (Dog) (Canis familiaris): FUT9, 4-galactosyl-N-acetylglucosaminide 3-alpha-L-fucosyltransferase 9 (Q659L1; physiological direction left-to-right; by similarity)
- Cricetulus griseus (Chinese hamster) (Cricetulus barabensis griseus): FUT9, 4-galactosyl-N-acetylglucosaminide 3-alpha-L-fucosyltransferase 9 (Q9JIG1; physiological direction left-to-right; by similarity)
- Gorilla gorilla gorilla (Western lowland gorilla): FUT6, 4-galactosyl-N-acetylglucosaminide 3-alpha-L-fucosyltransferase FUT6 (Q8HYJ6; physiological direction left-to-right; by similarity); FUT5, 4-galactosyl-N-acetylglucosaminide 3-alpha-L-fucosyltransferase FUT5 (Q8HYJ7; physiological direction left-to-right; by similarity)
- Hylobates lar (Lar gibbon) (White-handed gibbon): FUT5, 4-galactosyl-N-acetylglucosaminide 3-alpha-L-fucosyltransferase FUT5 (Q8HYJ3; physiological direction left-to-right; by similarity)
- Pan troglodytes (Chimpanzee): FUT3, 3-galactosyl-N-acetylglucosaminide 4-alpha-L-fucosyltransferase FUT3 (O19058; physiological direction left-to-right; by similarity); FUT5, 4-galactosyl-N-acetylglucosaminide 3-alpha-L-fucosyltransferase FUT5 (P56433; physiological direction left-to-right; by similarity); FUT6, 4-galactosyl-N-acetylglucosaminide 3-alpha-L-fucosyltransferase FUT6 (P56434; physiological direction left-to-right; by similarity); FUT4, Alpha-(1,3)-fucosyltransferase 4 (Q659K9; physiological direction left-to-right; by similarity); FUT9, 4-galactosyl-N-acetylglucosaminide 3-alpha-L-fucosyltransferase 9 (Q659L0; physiological direction left-to-right; by similarity)
- Pongo pygmaeus (Bornean orangutan): FUT5, 4-galactosyl-N-acetylglucosaminide 3-alpha-L-fucosyltransferase FUT5 (Q8HYJ4; physiological direction left-to-right; by similarity); FUT3, 3-galactosyl-N-acetylglucosaminide 4-alpha-L-fucosyltransferase FUT3 (Q8HYJ5; physiological direction left-to-right; by similarity); FUT6, 4-galactosyl-N-acetylglucosaminide 3-alpha-L-fucosyltransferase FUT6 (Q9GKU6; physiological direction left-to-right; by similarity)

Literature: PMID:37202521, PMID:8752218, PMID:9299472, PMID:9499379, PMID:8182079, PMID:11404359, PMID:8207002

These participants make up RHEA:56076: an N-acetyl-alpha-neuraminyl-(2->3)-beta-D-galactosyl-(1->4)-N-acetyl-beta-D-glucosaminyl derivative + GDP-beta-L-fucose = an alpha-Neu5Ac-(2->3)-beta-D-Gal-(1->4)-[alpha-L-Fuc-(1->3)]-beta-D-GlcNAc derivative + GDP + H(+)
Cross-references: MetaCyc RXN-18254
General form of 4 reaction(s):
- an alpha-Neu5Ac-(2->3)-beta-D-Gal-(1->4)-beta-D-GlcNAc-(1->3)-beta-D-Gal-(1->4)-[alpha-L-Fuc-(1->3)]-beta-D-GlcNAc derivative + GDP-beta-L-fucose = an alpha-Neu5Ac-(2->3)-beta-D-Gal-(1->4)-[alpha-L-Fuc-(1->3)]-beta-D-GlcNAc-(1->3)-beta-D-Gal-(1->4)-[alpha-L-Fuc-(1->3)]-beta-D-GlcNAc derivative + GDP + H(+) (RHEA:52864)
- alpha-Neu5Ac-(2->3)-beta-D-Gal-(1->4)-beta-D-GlcNAc-(1->3)-beta-D-Gal-(1->4)-D-Glc + GDP-beta-L-fucose = alpha-Neu5Ac-(2->3)-beta-D-Gal-(1->4)-[alpha-L-Fuc-(1->3)]-beta-D-GlcNAc-(1->3)-beta-D-Gal-(1->4)-D-Glc + GDP + H(+) (RHEA:62008)
- alpha-Neu5Ac-(2->3)-beta-D-Gal-(1->4)-beta-D-GlcNAc-(1->3)-beta-D-Gal-(1->4)-beta-D-GlcNAc-(1->3)-beta-D-Gal-(1->4)-beta-D-GlcNAc + GDP-beta-L-fucose = alpha-Neu5Ac-(2->3)-beta-D-Gal-(1->4)-[alpha-L-Fuc-(1->3)]-beta-D-GlcNAc-(1->3)-beta-D-Gal-(1->4)-beta-D-GlcNAc-(1->3)-beta-D-Gal-(1->4)-beta-D-GlcNAc + GDP + H(+) (RHEA:62056)
- alpha-Neu5Ac-(2->3)-beta-D-Gal-(1->4)-beta-D-GlcNAc-(1->3)-beta-D-Gal-(1->4)-[alpha-L-Fuc-(1->3)]-beta-D-GlcNAc-(1->3)-beta-D-Gal-(1->4)-beta-D-GlcNAc + GDP-beta-L-fucose = alpha-Neu5Ac-(2->3)-beta-D-Gal-(1->4)-[alpha-L-Fuc-(1->3)]-beta-D-GlcNAc-(1->3)-beta-D-Gal-(1->4)-[alpha-L-Fuc-(1->3)]-beta-D-GlcNAc-(1->3)-beta-D-Gal-(1->4)-beta-D-GlcNAc + GDP + H(+) (RHEA:62060)
